A drug group

Class
Neuropsychiatric agent
DG01964  Ergot alkaloid

The drug group described above: Antimigraine, ergot alkaloid
KEGG drug group DG01982

Members
Dihydroergotamine
D07837  Dihydroergotamine (INN)
D02211  Dihydroergotamine mesylate (USP); Dihydroergotamine mesilate (JP18)  <US>
D07838  Dihydroergotamine tartrate
Ergotamine
D07906  Ergotamine (INN)
D00679  Ergotamine tartrate (JP18/USP)  <US>
Methysergide
D02357  Methysergide (USAN/INN)
D00681  Methysergide maleate (USP)
Lisuride
D08132  Lisuride (INN)
D01462  Lisuride maleate (JAN)
D07585  Isopropylantipyrine, ergotamine tartrate and anhydrous caffeine  <JP>
D05829  Sergolexole maleate (USAN)
